MNXR130438: prostaglandin-endoperoxide synthase

Reaction: ethanol (MNXM1108092) + 3,3'-Dimethoxydipheno-4,4'-quinone (MNXM163179) + H2O (WATER) = Ethyl hydroperoxide (MNXM167722) + 2 guaiacol (MNXM731226)
Not balanced or not checked.
EC numbers: 1.14.99.1 (prostaglandin-endoperoxide synthase)

The same reaction in each source database:
- SABIO-RK 11353: 2 Guaiacol + Ethyl hydroperoxide = H2O + Ethanol + 3,3'-Dimethoxydipheno-4,4'-quinone
